CALM2P4 (Homo sapiens): relations recorded in Comparative Toxicogenomics Database

CALM2P4 is affected by N-methyl-4-phenylpyridinium [PMID 24810058].